Pathway figure: The MAF-TGFB1-crystallin axis that underlies the pathological growth of lens in high myopia
Paper: Aberrant TGF-β1 signaling activation by MAF underlies pathological lens growth in high myopia. Xiangjia Zhu, et al. Nat Commun. 2021;12:2102. PMC8032689, F10
Automatic matches of the figure's words to Homo sapiens gene names (unchecked): MAF, SMAD2, SMAD3, SMAD4
Automatic matches of the figure's words to Mus musculus gene names (unchecked): Maf, Smad2, Smad3, Smad4

Caption: Elevated MAF in lens of highly myopic eyes could promote β/γ-crystallin expressions by direct binding to their promoters and by boosting autocrine secretion of TGF-β1 and subsequent Smad signaling pathway, together contributing to larger equatorial diameter of lens in highly myopic eyes.
